One subsystem of OptFlux repository model iRsp1095, a genome-scale metabolic model of an organism that the file does not name: 9 reactions.

reaction | equation | compartment | EC | gene rule | PMID
bifunctional 5,10-methylene-tetrahydrofolate dehydrogenase/5,10-methylene-tetrahydrofolate cyclohydrolase | 5,10-Methylenetetrahydrofolate + NADP ⇌ 5,10-Methenyltetrahydrofolate + NADPH | cytosol | - | - | -
formate dehydrogenase | Formate + NAD → NADH + CO2 | cytosol | - | - | -
isocitrate/isopropylmalate dehydrogenase / tartrate dehydrogenase | meso-Tartaricacid + NAD ⇌ H + NADH + 2-Hydroxy-3-oxosuccinate | cytosol | - | - | -
isocitrate/isopropylmalate dehydrogenase / tartrate dehydrogenase | NAD + (R,R)-Tartaricacid ⇌ H + NADH + 2-Hydroxy-3-oxosuccinate | cytosol | - | - | -
isocitrate/isopropylmalate dehydrogenase / tartrate dehydrogenase | (R)-Malate + NAD → NADH + CO2 + Pyruvate | cytosol | - | - | -
putative hydroxypyruvate reductase/glycerate kinase | NAD + D-Glycerate ⇌ H + NADH + Hydroxypyruvate | cytosol | - | - | -
glycolate oxidase | Glycolate + Oxygen → Glyoxylate + H2O2 | cytosol | - | - | -
2-hydroxyacid dehydrogenase | Glycolate + NADP ⇌ Glyoxylate + H + NADPH | cytosol | - | - | -
fumarase | (R,R)-Tartaricacid → Oxaloacetate + H2O | cytosol | - | - | -

Subsystem: Glyoxylate and dicarboxylate metabolism